Organism: Homo sapiens
Specific function: GTPase-activating protein for the ADP ribosylation factor family (Probable). Binds phosphatidylinositol 3,4,5-trisphosphate (PtdInsP3) and inositol 1,3,4,5-tetrakisphosphate (InsP4).
Domains: PH (PF00169), ArfGap (PF01412)

## Associated metabolites
Phosphatidylinositol 3,4,5-trisphosphate

## Gene Ontology
Biological process: regulation of GTPase activity; cell surface receptor signaling pathway
Cellular component: cytoplasm; intracellular membrane-bounded organelle; nucleus; plasma membrane; cytosol
Molecular function: metal ion binding; inositol 1,3,4,5 tetrakisphosphate binding; phosphatidylinositol bisphosphate binding; GTPase activator activity; phosphatidylinositol-3,4,5-trisphosphate binding

## References
PMID 14702039, PMID 15489334, PMID 19608861, PMID 12690205, PMID 12761501, PMID 12893243, PMID 10448098, PMID 10333475

Protein: Arf-GAP with dual PH domain-containing protein 1 (gene ADAP1, UniProt O75689, HMDBP14124); also called Centaurin-alpha-1, Putative MAPK-activating protein PM25, Cnt-a1